Organism: Cupriavidus necator (strain ATCC 17699 / DSM 428 / KCTC 22496 / NCIMB 10442 / H16 / Stanier 337) (Ralstonia eutropha)

Member: Phosphatidylglycerol--prolipoprotein diacylglyceryl transferase, gene lgt (H16_A2985), UniProt Q0K7G0, EC 2.5.1.145
  L-cysteinyl-[prolipoprotein] + a 1,2-diacyl-sn-glycero-3-phospho-(1'-sn-glycerol) = an S-1,2-diacyl-sn-glyceryl-L-cysteinyl-[prolipoprotein] + sn-glycerol 1-phosphate + H(+) [RHEA:56712]
  Location: Cell inner membrane; Multi-pass membrane protein
  Evidence for the pathway: by sequence model

Pathway: lipoprotein biosynthesis (diacylglyceryl transfer) (protein modification) in Cupriavidus necator (strain ATCC 17699 / DSM 428 / KCTC 22496 / NCIMB 10442 / H16 / Stanier 337) (Ralstonia eutropha).
